A compound

Properties
Formula: C19H28O3
Exact mass: 304.2038
Mol weight: 304.42

Classification
Lipids > ST  Sterol lipids > ST02 Steroids > ST0202 C19 steroids (androgens) and derivatives

This compound is 11-Ketoandrosterone.
KEGG compound C14671
Also called: 3alpha-Hydroxy-5alpha-androstane-11,17-dione

Cross-references
CAS: 1231-82-9
PubChem: 17395670
LIPIDMAPS: LMST02020087
NIKKAJI: J104.139H
